Curated chemical-gene interactions, Comparative Toxicogenomics Database (part 8 of 12)
Organism: Rattus norvegicus

- [estradiol 3-benzoate co-treated with [the compound co-treated with Estradiol]] results in increased expression of PLBD1 mRNA (PMID 32741896)
- [bisphenol A co-treated with the compound] results in increased expression of PLCB1 mRNA (PMID 26496021)
- [estradiol 3-benzoate co-treated with [the compound co-treated with Estradiol]] results in increased expression of PLCB2 mRNA (PMID 32741896)
- the compound inhibits the reaction [Dexamethasone results in increased expression of PLCD3 mRNA] (PMID 20032058)
- [bisphenol A co-treated with the compound] results in increased expression of PLCH1 mRNA (PMID 26496021)
- [the compound co-treated with Estradiol] results in increased expression of PLCL1 mRNA (PMID 32741896)
- [estradiol 3-benzoate co-treated with [the compound co-treated with Estradiol]] results in increased expression of PLCL2 mRNA (PMID 32741896)
- [estradiol 3-benzoate co-treated with [the compound co-treated with Estradiol]] results in decreased expression of PLCZ1 mRNA (PMID 32741896)
- [estradiol 3-benzoate co-treated with [the compound co-treated with Estradiol]] results in increased expression of PLD2 mRNA (PMID 32741896)
- [estradiol 3-benzoate co-treated with [the compound co-treated with Estradiol]] results in increased expression of PLD4 mRNA (PMID 32741896)
- [estradiol 3-benzoate co-treated with [the compound co-treated with Estradiol]] results in increased expression of PLEK mRNA (PMID 32741896)
- [bisphenol A co-treated with the compound] results in increased expression of PLEKHJ1 mRNA (PMID 26496021)
- [the compound co-treated with Estradiol] results in increased expression of PLET1 mRNA (PMID 32741896)
- the compound inhibits the reaction [Dexamethasone results in decreased expression of PLIN1 mRNA] (PMID 20032058)
- the compound inhibits the reaction [Dexamethasone results in decreased expression of PLK4 mRNA] (PMID 20032058)
- [estradiol 3-benzoate co-treated with [the compound co-treated with Estradiol]] results in increased expression of PLOD2 mRNA (PMID 32741896)
- [estradiol 3-benzoate co-treated with [the compound co-treated with Estradiol]] results in increased expression of PLS1 mRNA (PMID 32741896)
- [estradiol 3-benzoate co-treated with [the compound co-treated with Estradiol]] results in increased expression of PLTP mRNA (PMID 32741896)
- [estradiol 3-benzoate co-treated with [the compound co-treated with Estradiol]] results in increased expression of PLXDC2 mRNA (PMID 32741896)
- [estradiol 3-benzoate co-treated with [the compound co-treated with Estradiol]] results in increased expression of PLXNB3 mRNA (PMID 32741896)
- [estradiol 3-benzoate co-treated with [the compound co-treated with Estradiol]] results in increased expression of PMAIP1 mRNA (PMID 32741896)
- [estradiol 3-benzoate co-treated with [the compound co-treated with Estradiol]] results in increased expression of PMP22 mRNA (PMID 32741896)
- [estradiol 3-benzoate co-treated with [the compound co-treated with Estradiol]] results in increased expression of PNMA8B mRNA (PMID 32741896)
- [estradiol 3-benzoate co-treated with [the compound co-treated with Estradiol]] results in increased expression of PODNL1 mRNA (PMID 32741896)
- [bisphenol A co-treated with the compound] results in increased expression of POLR1C mRNA (PMID 26496021)
- the compound inhibits the reaction [Dexamethasone results in increased expression of POR mRNA] (PMID 20032058)
- [estradiol 3-benzoate co-treated with [the compound co-treated with Estradiol]] results in increased expression of POSTN mRNA (PMID 32741896)
- [estradiol 3-benzoate co-treated with [the compound co-treated with Estradiol]] results in decreased expression of POU2AF3 mRNA (PMID 32741896)
- [estradiol 3-benzoate co-treated with [the compound co-treated with Estradiol]] results in increased expression of POU2F2 mRNA (PMID 32741896)
- Norepinephrine inhibits the reaction [the compound results in decreased expression of PPARGC1A mRNA] (PMID 16954335)
- the compound inhibits the reaction [Dexamethasone results in decreased expression of PPARGC1A protein] (PMID 21094144)
- [bisphenol A co-treated with the compound] results in increased expression of PPFIA2 mRNA (PMID 26496021)
- [bisphenol A co-treated with the compound] results in increased expression of PPIB mRNA (PMID 26496021)
- the compound inhibits the reaction [Dexamethasone results in increased expression of PPIB mRNA] (PMID 20032058)
- [bisphenol A co-treated with the compound] results in increased expression of PPIL1 mRNA (PMID 26496021)
- [estradiol 3-benzoate co-treated with [the compound co-treated with Estradiol]] results in increased expression of PPM1N mRNA (PMID 32741896)
- [estradiol 3-benzoate co-treated with [the compound co-treated with Estradiol]] results in increased expression of PPP1R16B mRNA (PMID 32741896)
- [bisphenol A co-treated with the compound] results in decreased expression of PPP1R1A mRNA (PMID 26496021)
- [estradiol 3-benzoate co-treated with [the compound co-treated with Estradiol]] results in increased expression of PRAM1 mRNA (PMID 32741896)
- [estradiol 3-benzoate co-treated with [the compound co-treated with Estradiol]] results in increased expression of PRC1 mRNA (PMID 32741896)
- [estradiol 3-benzoate co-treated with [the compound co-treated with Estradiol]] results in increased expression of PRDM10 mRNA (PMID 32741896)
- [bisphenol A co-treated with the compound] results in increased expression of PRDX2 mRNA (PMID 26496021)
- [estradiol 3-benzoate co-treated with [the compound co-treated with Estradiol]] results in increased expression of PRF1 mRNA (PMID 32741896)
- [estradiol 3-benzoate co-treated with [the compound co-treated with Estradiol]] results in increased expression of PRG2 mRNA (PMID 32741896)
- the compound inhibits the reaction [Dexamethasone results in decreased expression of PRIM2 mRNA] (PMID 20032058)
- [bisphenol A co-treated with the compound] results in increased expression of PRKACA mRNA (PMID 26496021)
- the compound inhibits the reaction [Dexamethasone results in decreased phosphorylation of PRKACB protein] (PMID 20032058)
- the compound inhibits the reaction [Dexamethasone results in decreased expression of PRKAG2 mRNA] (PMID 20032058)
- Cyproterone Acetate inhibits the reaction [the compound results in decreased expression of PRL mRNA] (PMID 25603467)
- [bisphenol A co-treated with the compound] results in decreased expression of PRL2C1 mRNA (PMID 26496021)
- [Cyproterone Acetate co-treated with the compound] results in increased expression of PRLR mRNA (PMID 25603467)
- [estradiol 3-benzoate co-treated with [the compound co-treated with Estradiol]] results in decreased expression of PRMT8 mRNA (PMID 32741896)
- [the compound co-treated with Estradiol] results in increased expression of PRP2L1 mRNA (PMID 32741896)
- [bisphenol A co-treated with the compound] results in increased expression of PRR15 mRNA (PMID 26496021)
- [estradiol 3-benzoate co-treated with [the compound co-treated with Estradiol]] results in increased expression of PRR16 mRNA (PMID 32741896)
- [estradiol 3-benzoate co-treated with [the compound co-treated with Estradiol]] results in increased expression of PRR7 mRNA (PMID 32741896)
- [estradiol 3-benzoate co-treated with [the compound co-treated with Estradiol]] results in increased expression of PRSS12 mRNA (PMID 32741896)
- the compound inhibits the reaction [Dexamethasone results in decreased expression of PSAP mRNA] (PMID 20032058)
- [estradiol 3-benzoate co-treated with [the compound co-treated with Estradiol]] results in increased expression of PSAPL1 mRNA (PMID 32741896)
- [estradiol 3-benzoate co-treated with [the compound co-treated with Estradiol]] results in decreased expression of PSAT1 mRNA (PMID 32741896)
- the compound inhibits the reaction [Dexamethasone results in decreased expression of PSAT1 mRNA] (PMID 20032058)
- the compound affects the reaction [Trenbolone Acetate analog results in decreased expression of PSEN1 protein] (PMID 25461682)
- [estradiol 3-benzoate co-treated with [the compound co-treated with Estradiol]] results in increased expression of PSMB8 mRNA (PMID 32741896)
- the compound inhibits the reaction [Dexamethasone results in increased expression of PSMD8 mRNA] (PMID 20032058)
- [estradiol 3-benzoate co-treated with [the compound co-treated with Estradiol]] results in increased expression of PSTPIP1 mRNA (PMID 32741896)
- [estradiol 3-benzoate co-treated with [the compound co-treated with Estradiol]] results in increased expression of PTAFR mRNA (PMID 32741896)
- hydroxyflutamide promotes the reaction [the compound results in increased phosphorylation of PTEN protein] (PMID 26437446)
- Metformin inhibits the reaction [the compound results in decreased expression of PTEN mRNA] (PMID 26492952)
- Norepinephrine inhibits the reaction [the compound results in decreased expression of PTEN mRNA] (PMID 16954335)
- [estradiol 3-benzoate co-treated with [the compound co-treated with Estradiol]] results in increased expression of PTGDR mRNA (PMID 32741896)
- [estradiol 3-benzoate co-treated with [the compound co-treated with Estradiol]] results in increased expression of PTGER2 mRNA (PMID 32741896)
- [bisphenol A co-treated with the compound] results in decreased expression of PTGR1 mRNA (PMID 26496021)
- the compound inhibits the reaction [Dexamethasone results in increased expression of PTGS1 mRNA] (PMID 20032058)
- dapoxetine inhibits the reaction [the compound results in increased expression of PTGS2 protein] (PMID 27687055)
- [estradiol 3-benzoate co-treated with [the compound co-treated with Estradiol]] results in increased expression of PTGS2 mRNA (PMID 32741896)
- Finasteride inhibits the reaction [the compound results in increased expression of PTGS2 protein] (PMID 27687055, 27866977)
- Probenecid inhibits the reaction [the compound results in increased expression of PTGS2 protein] (PMID 37352135)
- Qing Ye Dan inhibits the reaction [the compound results in increased expression of PTGS2 protein] (PMID 27866977)
- Resveratrol inhibits the reaction [the compound results in increased expression of PTGS2 protein] (PMID 25714330)
- swertiamarin inhibits the reaction [the compound results in increased expression of PTGS2 protein] (PMID 27866977)
- [estradiol 3-benzoate co-treated with [the compound co-treated with Estradiol]] results in decreased expression of PTPN13 mRNA (PMID 32741896)
- [bisphenol A co-treated with the compound] results in decreased expression of PTPN21 mRNA (PMID 26496021)
- [estradiol 3-benzoate co-treated with [the compound co-treated with Estradiol]] results in increased expression of PTPN22 mRNA (PMID 32741896)
- [estradiol 3-benzoate co-treated with [the compound co-treated with Estradiol]] results in increased expression of PTPRC mRNA (PMID 32741896)
- [estradiol 3-benzoate co-treated with [the compound co-treated with Estradiol]] results in increased expression of PTPRE mRNA (PMID 32741896)
- [estradiol 3-benzoate co-treated with [the compound co-treated with Estradiol]] results in increased expression of PTPRO mRNA (PMID 32741896)
- the compound inhibits the reaction [Dexamethasone results in increased expression of PTPRR mRNA] (PMID 20032058)
- [estradiol 3-benzoate co-treated with [the compound co-treated with Estradiol]] results in increased expression of PTTG1 mRNA (PMID 32741896)
- [estradiol 3-benzoate co-treated with [the compound co-treated with Estradiol]] results in increased expression of PVRIG mRNA (PMID 32741896)
- [estradiol 3-benzoate co-treated with [the compound co-treated with Estradiol]] results in increased expression of PXDN mRNA (PMID 32741896)
- [bisphenol A co-treated with the compound] results in increased expression of PXYLP1 mRNA (PMID 26496021)
- [estradiol 3-benzoate co-treated with [the compound co-treated with Estradiol]] results in decreased expression of PYM1 mRNA (PMID 32741896)
- [estradiol 3-benzoate co-treated with [the compound co-treated with Estradiol]] results in increased expression of QPRT mRNA (PMID 32741896)
- [bisphenol A co-treated with the compound] results in decreased expression of QRFPRL mRNA (PMID 26496021)
- [bisphenol A co-treated with the compound] results in decreased expression of QSER1 mRNA (PMID 26496021)
- [bisphenol A co-treated with the compound] results in decreased expression of RAB12 mRNA (PMID 26496021)
- [bisphenol A co-treated with the compound] results in decreased expression of RAB27A mRNA (PMID 26496021)
- [bisphenol A co-treated with the compound] results in increased expression of RAB27B mRNA (PMID 26496021)
- [estradiol 3-benzoate co-treated with [the compound co-treated with Estradiol]] results in increased expression of RAB32 mRNA (PMID 32741896)
- [estradiol 3-benzoate co-treated with [the compound co-treated with Estradiol]] results in increased expression of RAB37 mRNA (PMID 32741896)
- the compound inhibits the reaction [Dexamethasone results in decreased expression of RAB3D mRNA] (PMID 20032058)
- [estradiol 3-benzoate co-treated with [the compound co-treated with Estradiol]] results in increased expression of RAB42 mRNA (PMID 32741896)
- [estradiol 3-benzoate co-treated with [the compound co-treated with Estradiol]] results in increased expression of RAC2 mRNA (PMID 32741896)
- [estradiol 3-benzoate co-treated with [the compound co-treated with Estradiol]] results in decreased expression of RAD54B mRNA (PMID 32741896)
- [bisphenol A co-treated with the compound] results in increased expression of RAD9B mRNA (PMID 26496021)
- the compound results in increased phosphorylation of and results in increased activity of RAF1 protein (PMID 21177760)
- the compound inhibits the reaction [Dexamethasone results in decreased expression of RALGPS2 mRNA] (PMID 20032058)
- [estradiol 3-benzoate co-treated with [the compound co-treated with Estradiol]] results in increased expression of RAMP3 mRNA (PMID 32741896)
- [bisphenol A co-treated with the compound] results in increased expression of RANBP1 mRNA (PMID 26496021)
- [estradiol 3-benzoate co-treated with [the compound co-treated with Estradiol]] results in increased expression of RARRES1 mRNA (PMID 32741896)
- [estradiol 3-benzoate co-treated with [the compound co-treated with Estradiol]] results in increased expression of RASA3 mRNA (PMID 32741896)
- [estradiol 3-benzoate co-treated with [the compound co-treated with Estradiol]] results in increased expression of RASA4 mRNA (PMID 32741896)
- [estradiol 3-benzoate co-treated with [the compound co-treated with Estradiol]] results in increased expression of RASD1 mRNA (PMID 32741896)
- [estradiol 3-benzoate co-treated with [the compound co-treated with Estradiol]] results in increased expression of RASGRP4 mRNA (PMID 32741896)
- [estradiol 3-benzoate co-treated with [the compound co-treated with Estradiol]] results in increased expression of RATNP-3B mRNA (PMID 32741896)
- [the compound co-treated with Estradiol] results in increased expression of RAVER2 mRNA (PMID 32741896)
- [bisphenol A co-treated with the compound] results in decreased expression of RBFOX3 mRNA (PMID 26496021)
- [bisphenol A co-treated with the compound] results in decreased expression of RBM3 mRNA (PMID 26496021)
- [the compound co-treated with Estradiol] results in increased expression of RBP7 mRNA (PMID 32741896)
- [estradiol 3-benzoate co-treated with [the compound co-treated with Estradiol]] results in increased expression of REG3G mRNA (PMID 32741896)
- chrysin inhibits the reaction [the compound results in increased activity of RELA protein] (PMID 29247772)
- cinnamaldehyde inhibits the reaction [the compound results in increased expression of RELA protein] (PMID 32628957)
- Probenecid inhibits the reaction [the compound results in increased expression of RELA protein] (PMID 37352135)
- RELA affects the reaction [Dibutyl Phthalate results in increased secretion of the compound] (PMID 26745512)
- Silymarin inhibits the reaction [the compound results in increased expression of RELA protein] (PMID 23500659)
- the compound inhibits the reaction [vinclozolin affects the localization of RELA protein] (PMID 20056826)
- [estradiol 3-benzoate co-treated with [the compound co-treated with Estradiol]] results in increased expression of RELT mRNA (PMID 32741896)
- [estradiol 3-benzoate co-treated with [the compound co-treated with Estradiol]] results in increased expression of RETNLG mRNA (PMID 32741896)
- [bisphenol A co-treated with the compound] results in increased expression of RETSAT mRNA (PMID 26496021)
- [estradiol 3-benzoate co-treated with [the compound co-treated with Estradiol]] results in increased expression of RFLNA mRNA (PMID 32741896)
- [estradiol 3-benzoate co-treated with [the compound co-treated with Estradiol]] results in increased expression of RFTN1 mRNA (PMID 32741896)
- [bisphenol A co-treated with the compound] results in increased expression of RFX4 mRNA (PMID 26496021)
- [estradiol 3-benzoate co-treated with [the compound co-treated with Estradiol]] results in increased expression of RGD1559575 mRNA (PMID 32741896)
- [bisphenol A co-treated with the compound] results in decreased expression of RGD1563285 mRNA (PMID 26496021)
- [estradiol 3-benzoate co-treated with [the compound co-treated with Estradiol]] results in increased expression of RGD2301395 mRNA (PMID 32741896)
- the compound inhibits the reaction [Dexamethasone results in decreased expression of RGN mRNA] (PMID 20032058)
- [estradiol 3-benzoate co-treated with [the compound co-treated with Estradiol]] results in increased expression of RGS10 mRNA (PMID 32741896)
- [estradiol 3-benzoate co-treated with [the compound co-treated with Estradiol]] results in increased expression of RGS13 mRNA (PMID 32741896)
- [estradiol 3-benzoate co-treated with [the compound co-treated with Estradiol]] results in increased expression of RGS14 mRNA (PMID 32741896)
- [estradiol 3-benzoate co-treated with [the compound co-treated with Estradiol]] results in increased expression of RGS18 mRNA (PMID 32741896)
- [bisphenol A co-treated with the compound] results in increased expression of RGSL1 mRNA (PMID 26496021)
- [bisphenol A co-treated with the compound] results in increased expression of RGSL2H mRNA (PMID 26496021)
- the compound inhibits the reaction [Dexamethasone results in increased expression of RHOB mRNA] (PMID 20032058)
- [estradiol 3-benzoate co-treated with [the compound co-treated with Estradiol]] results in increased expression of RHOX5 mRNA (PMID 32741896)
- [bisphenol A co-treated with the compound] results in increased expression of RIDA mRNA (PMID 26496021)
- [estradiol 3-benzoate co-treated with [the compound co-treated with Estradiol]] results in increased expression of RIGI mRNA (PMID 32741896)
- [estradiol 3-benzoate co-treated with [the compound co-treated with Estradiol]] results in increased expression of RIPK3 mRNA (PMID 32741896)
- [estradiol 3-benzoate co-treated with [the compound co-treated with Estradiol]] results in increased expression of RIPOR2 mRNA (PMID 32741896)
- [bisphenol A co-treated with the compound] results in increased expression of RMRP mRNA (PMID 26496021)
- [estradiol 3-benzoate co-treated with [the compound co-treated with Estradiol]] results in increased expression of RNASE1 mRNA (PMID 32741896)
- [estradiol 3-benzoate co-treated with [the compound co-treated with Estradiol]] results in increased expression of RNASE1L1 mRNA (PMID 32741896)
- [bisphenol A co-treated with the compound] results in decreased expression of RNF11 mRNA (PMID 26496021)
- [the compound co-treated with Estradiol] results in increased expression of RNF128 mRNA (PMID 32741896)
- the compound inhibits the reaction [Dexamethasone results in increased expression of RNF138 mRNA] (PMID 20032058)
- [bisphenol A co-treated with the compound] results in increased expression of RNF149 mRNA (PMID 26496021)
- [bisphenol A co-treated with the compound] results in decreased expression of RNF152 mRNA (PMID 26496021)
- [estradiol 3-benzoate co-treated with [the compound co-treated with Estradiol]] results in decreased expression of RNF180 mRNA (PMID 32741896)
- [bisphenol A co-treated with the compound] results in decreased expression of ROBO3 mRNA (PMID 26496021)
- [bisphenol A co-treated with the compound] results in increased expression of RPL18 mRNA (PMID 26496021)
- [bisphenol A co-treated with the compound] results in increased expression of RPL18AL1 mRNA (PMID 26496021)
- [bisphenol A co-treated with the compound] results in increased expression of RPL22L1 mRNA (PMID 26496021)
- [bisphenol A co-treated with the compound] results in increased expression of RPL27AL2 mRNA (PMID 26496021)
- [bisphenol A co-treated with the compound] results in increased expression of RPL28L2 mRNA (PMID 26496021)
- [bisphenol A co-treated with the compound] results in increased expression of RPL31L9 mRNA (PMID 26496021)
- [bisphenol A co-treated with the compound] results in decreased expression of RPS25-PS10 mRNA (PMID 26496021)
- [bisphenol A co-treated with the compound] results in increased expression of RPS27 mRNA (PMID 26496021)
- [estradiol 3-benzoate co-treated with [the compound co-treated with Estradiol]] results in increased expression of RRM2 mRNA (PMID 32741896)
- [the compound co-treated with Estradiol] results in increased expression of RSPO2 mRNA (PMID 32741896)
- [estradiol 3-benzoate co-treated with [the compound co-treated with Estradiol]] results in increased expression of RT1-BB mRNA (PMID 32741896)
- [estradiol 3-benzoate co-treated with [the compound co-treated with Estradiol]] results in increased expression of RT1-CE10 mRNA (PMID 32741896)
- [estradiol 3-benzoate co-treated with [the compound co-treated with Estradiol]] results in decreased expression of RT1-CE11 mRNA (PMID 32741896)
- [estradiol 3-benzoate co-treated with [the compound co-treated with Estradiol]] results in increased expression of RT1-CE6 mRNA (PMID 32741896)
- [estradiol 3-benzoate co-treated with [the compound co-treated with Estradiol]] results in increased expression of RT1-DA mRNA (PMID 32741896)
- [estradiol 3-benzoate co-treated with [the compound co-treated with Estradiol]] results in increased expression of RT1-DB1 mRNA (PMID 32741896)
- [estradiol 3-benzoate co-treated with [the compound co-treated with Estradiol]] results in increased expression of RT1-DB2 mRNA (PMID 32741896)
- [estradiol 3-benzoate co-treated with [the compound co-treated with Estradiol]] results in increased expression of RT1-DOB mRNA (PMID 32741896)
- [estradiol 3-benzoate co-treated with [the compound co-treated with Estradiol]] results in increased expression of RT1-M2 mRNA (PMID 32741896)
- the compound inhibits the reaction [Dexamethasone results in decreased expression of RT1-N1 mRNA] (PMID 20032058)
- [estradiol 3-benzoate co-treated with [the compound co-treated with Estradiol]] results in increased expression of RT1-N3 mRNA (PMID 32741896)
- [estradiol 3-benzoate co-treated with [the compound co-treated with Estradiol]] results in increased expression of RT1-T24-1 mRNA (PMID 32741896)
- [estradiol 3-benzoate co-treated with [the compound co-treated with Estradiol]] results in increased expression of RT1-T24-3 mRNA (PMID 32741896)
- [bisphenol A co-treated with the compound] results in increased expression of RTP2 mRNA (PMID 26496021)
- [estradiol 3-benzoate co-treated with [the compound co-treated with Estradiol]] results in increased expression of RTP3 mRNA (PMID 32741896)
- [estradiol 3-benzoate co-treated with [the compound co-treated with Estradiol]] results in increased expression of RUNX1 mRNA (PMID 32741896)
- [estradiol 3-benzoate co-treated with [the compound co-treated with Estradiol]] results in increased expression of RXFP1 mRNA (PMID 32741896)
- [estradiol 3-benzoate co-treated with [the compound co-treated with Estradiol]] results in increased expression of RXRG mRNA (PMID 32741896)
- the compound inhibits the reaction [Dexamethasone results in increased expression of RYK mRNA] (PMID 20032058)
- [estradiol 3-benzoate co-treated with [the compound co-treated with Estradiol]] results in increased expression of S100A14 mRNA (PMID 32741896)
- [estradiol 3-benzoate co-treated with [the compound co-treated with Estradiol]] results in increased expression of S100A4 mRNA (PMID 32741896)
- [estradiol 3-benzoate co-treated with [the compound co-treated with Estradiol]] results in increased expression of S100A8 mRNA (PMID 32741896)
- [estradiol 3-benzoate co-treated with [the compound co-treated with Estradiol]] results in increased expression of S100A9 mRNA (PMID 32741896)
- the compound inhibits the reaction [Dexamethasone results in increased expression of S100A9 mRNA] (PMID 20032058)
- [the compound co-treated with Estradiol] results in increased expression of S100G mRNA (PMID 32741896)
- [the compound co-treated with Estradiol] results in increased expression of SAAL1 mRNA (PMID 32741896)
- [estradiol 3-benzoate co-treated with [the compound co-treated with Estradiol]] results in increased expression of SAMD9 mRNA (PMID 32741896)
- [estradiol 3-benzoate co-treated with [the compound co-treated with Estradiol]] results in increased expression of SAMSN1 mRNA (PMID 32741896)
- [estradiol 3-benzoate co-treated with [the compound co-treated with Estradiol]] results in increased expression of SAPCD2 mRNA (PMID 32741896)
- [bisphenol A co-treated with the compound] results in increased expression of SBSPON mRNA (PMID 26496021)
- [estradiol 3-benzoate co-treated with [the compound co-treated with Estradiol]] results in increased expression of SCARA3 mRNA (PMID 32741896)
- [estradiol 3-benzoate co-treated with [the compound co-treated with Estradiol]] results in increased expression of SCART1 mRNA (PMID 32741896)
- [estradiol 3-benzoate co-treated with [the compound co-treated with Estradiol]] results in increased expression of SCGB1A1 mRNA (PMID 32741896)
- [the compound co-treated with Estradiol] results in increased expression of SCGB3A1 mRNA (PMID 32741896)
- [estradiol 3-benzoate co-treated with [the compound co-treated with Estradiol]] results in increased expression of SCIMP mRNA (PMID 32741896)
- the compound inhibits the reaction [Dexamethasone results in decreased expression of SCN8A mRNA] (PMID 20032058)
- [bisphenol A co-treated with the compound] results in increased expression of SCOC mRNA (PMID 26496021)
- [estradiol 3-benzoate co-treated with [the compound co-treated with Estradiol]] results in increased expression of SCPEP1 mRNA (PMID 32741896)
- [estradiol 3-benzoate co-treated with [the compound co-treated with Estradiol]] results in increased expression of SCT mRNA (PMID 32741896)
- [estradiol 3-benzoate co-treated with [the compound co-treated with Estradiol]] results in increased expression of SCTR mRNA (PMID 32741896)
- the compound inhibits the reaction [Dexamethasone results in increased expression of SDC4 mRNA] (PMID 20032058)
- [bisphenol A co-treated with the compound] affects the expression of SDR39U1 mRNA (PMID 26496021)
- [estradiol 3-benzoate co-treated with [the compound co-treated with Estradiol]] results in increased expression of SELE mRNA (PMID 32741896)
- [estradiol 3-benzoate co-treated with [the compound co-treated with Estradiol]] results in increased expression of SELENOP mRNA (PMID 32741896)
- [estradiol 3-benzoate co-treated with [the compound co-treated with Estradiol]] results in increased expression of SELL mRNA (PMID 32741896)
- [the compound co-treated with Estradiol] results in decreased expression of SELP mRNA (PMID 32741896)
- [estradiol 3-benzoate co-treated with [the compound co-treated with Estradiol]] results in increased expression of SELPLG mRNA (PMID 32741896)
- [estradiol 3-benzoate co-treated with [the compound co-treated with Estradiol]] results in increased expression of SEMA4F mRNA (PMID 32741896)
- [estradiol 3-benzoate co-treated with [the compound co-treated with Estradiol]] results in increased expression of SEMA6B mRNA (PMID 32741896)
- [estradiol 3-benzoate co-treated with [the compound co-treated with Estradiol]] results in increased expression of SEPTIN1 mRNA (PMID 32741896)
- [estradiol 3-benzoate co-treated with [the compound co-treated with Estradiol]] results in increased expression of SEPTIN6 mRNA (PMID 32741896)
- [bisphenol A co-treated with the compound] results in increased expression of SERPINA3N mRNA (PMID 26496021)
- [estradiol 3-benzoate co-treated with [the compound co-treated with Estradiol]] results in increased expression of SERPINA3N mRNA (PMID 32741896)
- [bisphenol A co-treated with the compound] results in decreased expression of SERPINB11 mRNA (PMID 26496021)
- the compound inhibits the reaction [Dexamethasone results in decreased expression of SERPINB1A mRNA] (PMID 20032058)
- [bisphenol A co-treated with the compound] results in decreased expression of SERPINB8 mRNA (PMID 26496021)
- [estradiol 3-benzoate co-treated with [the compound co-treated with Estradiol]] results in increased expression of SERPING1 mRNA (PMID 32741896)
- the compound inhibits the reaction [Dexamethasone results in increased expression of SESN1 mRNA] (PMID 20032058)

Compound: Testosterone (MeSH D013739)
